Pathway figure: A model for PG function in plastid metabolism and short- and long-term photo response and adaptation
Paper: The Functional Network of the Arabidopsis Plastoglobule Proteome Based on Quantitative Proteomics and Genome-Wide Coexpression Analysis. Peter K. Lundquist, et al. Plant Physiol. 2012 Mar;158(3):1172-1192. PMC3291262, F8
Candidate Homo sapiens genes, from OCR of the figure and alias matching: NDC1, RUNX2, DIXDC1, ARHGAP31, PCSK7, IK, DYRK3, TMED7, LINC01194, PUM3, FBN1, XRCC1, PBRM1, DGAT1, SMOX, PAOX, LOX, ENO1, SMCP, MOCOS, ZC4H2, SLC26A4, PTGDS, YME1L1

Caption: A model for PG function in plastid metabolism and short- and long-term photo response and adaptation. The physical connectivity of the PG and thylakoid permit extensive exchange of metabolites between the two subcompartments and possibly also facilitate the recruitment of proteins from the thylakoid-stroma-exposed surface to the PG. During times of high lipid or protein turnover (such as senescence, stress, or plastid biogenesis), the role of the PG becomes especially pertinent. We illustrate here some of the proposed functions of the PG in these processes. Turnover of galactolipids by DAD1-like acylhydrolases will release free fatty acids transported to the PG, where they can (1) be incorporated into triacylglycerol (TAG) by diacyl glycerol acyl transferase 3 and 4 (DGAT3/4), (2) enter the jasmonic acid synthesis pathway, in the case of linolenic acid (18:3), or (3) be esterified to free phytol into fatty acid phytyl esters (FAPEs) during concurrent chlorophyll degradation. Alternatively, the free phytol can be recycled for incorporation into tocopherols by two subsequent phytol kinases, the first of which has been identified (VTE5; ). During chlorophyll degradation, the tetrapyrrole head group is captured by the PG-localized SOUL/heme-binding protein (SOUL/HBP) and delivered for further degradation to the stroma. We predict that the four PG oxidoreductases (NDC1, AKRed, and FRed1 and -2) are active in rereducing oxidized lipophilic compounds sequestered in the PG. Supporting this, NDC1 has recently been demonstrated to display NAD(P)H reductase activity toward a PQ-9 analog (decyl-PQ; ). We expect that NDC1 and the other PG oxidoreductases are responsible for the regeneration of oxidized PG quinones following reactive oxygen species (ROS) scavenging. PQ-9 is expected to be exchanged between the PG and thylakoid. Selective uptake of reduced (or oxidized) PQ-9 would permit a powerful control over the redox state of PQ-9 in the thylakoid and thus over a number of processes regulated by the PQ-9 redox state, including photosynthetic electron flow, retrograde signaling, carotenoid desaturation, and light-harvesting complex II (LHCII) state transition. The presence of the carotenoid cleavage dioxygenase 4 (CCD4) suggests the presence of carotenoid catabolism at the PG. Carotenoids released from the photosynthetic apparatus (photosystems and light-harvesting complexes) can be directed to the PG by FBN4 (or other FBNs) for degradation by CCD4. ABC1K9, positioned as a hub in module 4 (), is regulating the localization or function of FBNs and Trxs as well as components of the cyclic electron flow apparatus (NDH and/or PGR5 dependent). FBNs will be controlling the size of PGs (dashed arrow), while Trxs will control Calvin cycle activity to match the supply of reducing power produced from photosynthesis. Increased Calvin cycle activity will create additional demand for ATP that can be met by up-regulated cyclic electron flow (CEF), either NDH or PGR5 dependent (, ). Metabolites are enclosed in gray boxes, PG-localized proteins are marked in red, and coexpressers are marked in blue. Abbreviations used and not already defined are as follows: zeaxanthin epoxidase (ZEP), state transition kinase (STN7), phytoene desaturase (PDS), ζ-carotene desaturase (ZDS), 9-cis-epoxycarotenoid dioxygenase (NCED), plastochromanol-8 (PC-8), lipoxygenase (LOX), 9,13-hydroperoxy-octadecatrienoic acid (9-,13-HPOT), allene oxide synthase (AOS), pheophytinase (PPH), metal-chelating substance (MCS*) possibly represented by AT5G17450, pheophorbide a (pheide a), 12-oxo-phytodienoic acid (OPDA), polyunsaturated fatty acids (PUFA), abscisic acid (ABA), red chlorophyll catabolite (RCC), red chlorophyll catabolite reductase (RCCR), and primary fluorescent chlorophyll catabolite (pFCC).
